Biosynthesis of Fungal Natural Products Involving Two Separate Pathway Crosstalk
Biosynthesis of Fungal Natural Products Involving Two Separate Pathway Crosstalk. Guangzhi Dai, et al. J Fungi (Basel). 2022 Mar;8(3):320. PMC8948627, F1

The biosynthetic pathway of fungal polyketides penilactones A (1) and B (2). The Michael addition that triggers the coupling of cla and tra BGCs is nonenzymatic.
